Organism: Pectobacterium atrosepticum (strain SCRI 1043 / ATCC BAA-672) (Erwinia carotovora subsp. atroseptica)

Member: Fructose-1,6-bisphosphatase class 1, gene fbp (ECA3927), UniProt Q6D074, EC 3.1.3.11
  beta-D-fructose 1,6-bisphosphate + H2O = beta-D-fructose 6-phosphate + phosphate [RHEA:11064]
  Cofactors: Mg(2+)
  Location: Cytoplasm
  Evidence for the pathway: by sequence model
Member: Phosphoenolpyruvate carboxykinase (ATP), gene pckA (ECA4106), UniProt Q6CZP5, EC 4.1.1.49
  oxaloacetate + ATP = phosphoenolpyruvate + ADP + CO2 [RHEA:18617]
  Cofactors: Mn(2+)
  Location: Cytoplasm
  Function: Involved in the gluconeogenesis. Catalyzes the conversion of oxaloacetate (OAA) to phosphoenolpyruvate (PEP) through direct phosphoryl transfer between the nucleoside triphosphate and OAA.
  Evidence for the pathway: by sequence model
Member: Glucose-6-phosphate isomerase, gene pgi (ECA3979), UniProt Q6D022, EC 5.3.1.9
  alpha-D-glucose 6-phosphate = beta-D-fructose 6-phosphate [RHEA:11816]
  Location: Cytoplasm
  Function: Catalyzes the reversible isomerization of glucose-6-phosphate to fructose-6-phosphate.
  Evidence for the pathway: by sequence model
Member: Triosephosphate isomerase, gene tpiA (ECA4272), UniProt Q6CZ81, EC 5.3.1.1
  D-glyceraldehyde 3-phosphate = dihydroxyacetone phosphate [RHEA:18585]
  Location: Cytoplasm
  Function: Involved in the gluconeogenesis. Catalyzes stereospecifically the conversion of dihydroxyacetone phosphate (DHAP) to D-glyceraldehyde-3-phosphate (G3P).
  Evidence for the pathway: by sequence model

Pathway: gluconeogenesis (carbohydrate biosynthesis) in Pectobacterium atrosepticum (strain SCRI 1043 / ATCC BAA-672) (Erwinia carotovora subsp. atroseptica).
